1D-myo-inositol hexakisphosphate biosynthesis V (from Ins(1,3,4)P3)

Organisms with evidence: Arabidopsis thaliana
Source: PlantCyc 17.0

Reactions in order:
1. D-myo-inositol (1,3,4)-trisphosphate + ATP => H+ + D-myo-inositol (1,3,4,6)-tetrakisphosphate + ADP (EC 2.7.1.159; 2.7.1.133-RXN)
   enzyme: inositol-1,3,4-trisphosphate 5/6-kinase [Arabidopsis thaliana], encoded by AT4G33770, AT2G43980
   enzyme: Ins(1,3,4)P3 6-kinase [Arabidopsis thaliana], encoded by AT5G16760; evidence: PMID 9126335. Note: The Arabidopsis thaliana gene AT5g16760 encodes a protein with Ins(1,3,4) 5-/6-kinase activity. AtIpk1 was recombinantly expressed in E.coli and purified to test its substrate specificity. The enzyme was shown to use Ins(1,3,4)P3 as a substrate to produce Ins(1,3,4,5)P4 and Ins(1,3,4,6)P4 in a 3:1 ratio. No evidence of the phosphorylation of Ins(1,4,5)P3, Ins(1,4)P2, Ins(1)P, Ins(2)P, Ins(3)P or cyclic Ins(1,2)P by the recombinant protein was found.
   enzyme: inositol-1,3,4-trisphosphate 5/6-kinase [Arabidopsis thaliana], encoded by AT4G08170; evidence: PMID 23595027
2. D-myo-inositol (1,3,4,6)-tetrakisphosphate + ATP => H+ + D-myo-inositol 1,3,4,5,6-pentakisphosphate + ADP (EC 2.7.1.140; 2.7.1.140-RXN)
   enzyme: polyphosphate 5-kinase [Arabidopsis thaliana], encoded by IPK2β (AT5G61760); evidence: PMID 16107538, 12226109. Note: The Arabidopsis thaliana gene IPK2β encodes a protein with inositol polyphosphate 6-/3-/5-kinase activity. AtIpk2β's 6-/3-kinase activity is predominant, and this enzyme was shown to convert Ins(1,4,5)P3 to Ins(1,3,4,5,6)P5, predominantly via an Ins(1,4,5,6)P4 intermediate. This enzyme was also shown to display a novel 5-kinase activity towards Ins(1,3,4,6)P4 and Ins(1,2,3,4,6)P5. The protein was recombinantly expressed in E.coli and purified to test its substrate specificity. The enzyme was also shown to restore inositol polyphosphate production and the temperature-sensitive growth of ipk2Δ yeast mutant lacking but not that of yeast mutants ipk1Δ or kcs1Δ.
   enzyme: polyphosphate 5-kinase [Arabidopsis thaliana], encoded by IPK2α (AT5G07370); evidence: PMID 16107538, 12226109. Note: The Arabidopsis thaliana gene IPK2α encodes a protein with inositol polyphosphate 6-/3-/5-kinase activity. AtIpk2α 6-/3-kinase activity is predominant, and this enzyme was shown to convert Ins(1,4,5)P3 to Ins(1,3,4,5,6)P5, predominantly via an Ins(1,4,5,6)P4 intermediate. This enzyme was also shown to display a novel 5-kinase activity towards Ins(1,3,4,6)P4 and Ins(1,2,3,4,6)P5. The protein was recombinantly expressed in E.coli and purified to test its substrate specificity. The enzyme was also shown to restore inositol polyphosphate production and the temperature-sensitive growth of ipk2Δ yeast mutant lacking but not that of yeast mutants ipk1Δ or kcs1Δ.
3. D-myo-inositol (1,3,4)-trisphosphate + ATP <=> H+ + D-myo-inositol (1,3,4,5)-tetrakisphosphate + ADP (EC 2.7.1.159; 2.7.1.139-RXN)
   enzyme: inositol-1,3,4-trisphosphate 5/6-kinase [Arabidopsis thaliana], encoded by AT4G33770, AT2G43980
   enzyme: Ins(1,3,4)P3 5-kinase [Glycine max], gene not recorded
   enzyme: Ins(1,3,4)P3 5-kinase [Arabidopsis thaliana], encoded by AT5G16760; evidence: PMID 9126335. Note: The Arabidopsis thaliana gene AT5g16760 encodes a protein with Ins(1,3,4) 5-/6-kinase activity. AtIpk1 was recombinantly expressed in E.coli and purified to test its substrate specificity. The enzyme was shown to use Ins(1,3,4)P3 as a substrate to produce Ins(1,3,4,5)P4 and Ins(1,3,4,6)P4 in a 3:1 ratio. No evidence of the phosphorylation of Ins(1,4,5)P3, Ins(1,4)P2, Ins(1)P, Ins(2)P, Ins(3)P or cyclic Ins(1,2)P by the recombinant protein was found.
   enzyme: myo-inositol polyphosphate kinase [Zea mays], encoded by Ipk; evidence: PMID 12586875. Note: The activity of the myo-inositol polyphosphate kinase (ZmIpk) encoded by the Zea mays lpa2 gene was assessed by heterologous expression in E.coli. The purified recombinant protein was shown, in vitro, to catalyze the phosphorylation of Ins(1,3,4)P3, Ins(3,5,6)P3, Ins(3,4,5,6)P4 and Ins(1,2,5,6)P4. Although the protein is thought to possess a 1-kinase activity allowing the conversion of Ins(3,5,6)P3 and Ins(3,4,5,6)P4 into Ins(1,3,5,6)P4 and Ins(1,3,4,5,6)P5, respectively, the postulate remains to be confirmed by enantiomeric studies.
   enzyme: inositol-1,3,4-trisphosphate 5/6-kinase [Arabidopsis thaliana], encoded by AT4G08170; evidence: PMID 23595027
4. D-myo-inositol (1,3,4,5)-tetrakisphosphate + ATP => H+ + D-myo-inositol 1,3,4,5,6-pentakisphosphate + ADP (EC 2.7.1.151; RXN-7184)
   enzyme: polyphosphate 6-kinase [Arabidopsis thaliana], encoded by IPK2β (AT5G61760); evidence: PMID 16107538, 12226109. Note: The Arabidopsis thaliana gene IPK2β encodes a protein with inositol polyphosphate 6-/3-/5-kinase activity. AtIpk2β's 6-/3-kinase activity is predominant, and this enzyme was shown to convert Ins(1,4,5)P3 to Ins(1,3,4,5,6)P5, predominantly via an Ins(1,4,5,6)P4 intermediate. This enzyme was also shown to display a novel 5-kinase activity towards Ins(1,3,4,6)P4 and Ins(1,2,3,4,6)P5. The protein was recombinantly expressed in E.coli and purified to test its substrate specificity. The enzyme was also shown to restore inositol polyphosphate production and the temperature-sensitive growth of ipk2Δ yeast mutant lacking but not that of yeast mutants ipk1Δ or kcs1Δ.
   enzyme: polyphosphate 6-kinase [Arabidopsis thaliana], encoded by IPK2α (AT5G07370); evidence: PMID 16107538, 12226109. Note: The Arabidopsis thaliana gene IPK2α encodes a protein with inositol polyphosphate 6-/3-/5-kinase activity. AtIpk2α 6-/3-kinase activity is predominant, and this enzyme was shown to convert Ins(1,4,5)P3 to Ins(1,3,4,5,6)P5, predominantly via an Ins(1,4,5,6)P4 intermediate. This enzyme was also shown to display a novel 5-kinase activity towards Ins(1,3,4,6)P4 and Ins(1,2,3,4,6)P5. The protein was recombinantly expressed in E.coli and purified to test its substrate specificity. The enzyme was also shown to restore inositol polyphosphate production and the temperature-sensitive growth of ipk2Δ yeast mutant lacking but not that of yeast mutants ipk1Δ or kcs1Δ.
5. ATP + D-myo-inositol 1,3,4,5,6-pentakisphosphate => ADP + phytate + H+ (EC 2.7.1.158; RXN-7163)
   enzyme: polyphosphate 2-kinase [Arabidopsis thaliana], encoded by IPK1 (AT5G42810); evidence: PMID 16107538. Note: The Arabidopsis thaliana gene IPK1 encodes a protein with inositol polyphosphate 2-kinase activity. AtIpk1 was recombinantly expressed in E.coli and purified to test its substrate specificity. In the Arabidopsis thaliana atipk1-1 mutants containing a T-DNA insertion in the IPK1 gene, seed phytate (InsP6) levels are reduced by 83% of that of wild-type Arabidopsis plants. Interestingly, the levels of InsP6 precursors (InsP4 and InsP5) increased significantly leading to the production of a total amount of IPs similar to that of wild-type.
   enzyme: Ins(1,3,4,5,6)P5 2-kinase [Glycine max], gene not recorded; inhibited by potassium chloride, Ca2+; evidence: PMID 7961779. Note: This enzyme catalyzes the preferential conversion of Ins(1,3,4,5,6)P5 to InsP6 but can also utilize Ins(1,4,5,6)P4 as substrate. Mg2+ was shown to be essential yielding maximum activity at 4 mM. KCl acts as a strong inhibitor at 200 mM, although preliminary experiments showed that 50 mM gave optimal activity. This enzyme was purified from extracts of immature soybean seeds.
   follows step 2

Genes (8): AT4G33770, AT2G43980, AT5G16760, AT4G08170, IPK2β, IPK2α, Ipk, IPK1

Identifier: PWY-6554
Pathway class: Phytate Biosynthesis
Part of: superpathway of 1D-myo-inositol hexakisphosphate biosynthesis (plants)
References: PMID 14568069, 9838040, 15700415, 9114007, 9334307

Summary:
Summary from MetaCyc: General Background 1D-myo-inositol 1,2,3,4,5,6-hexakisphosphate (phytate, phytic acid) is one of the most prevalent forms of phosphorylated inositols in the eukaryotic cell, with a total concentration of 15-100 μM [PMID 3426614, 1684044, 8435066]. It's cellular distribution is not completely known - some of it is soluble, some is "wall-papered" around membranes, while some is bound to proteins [PMID 9838040]. In plant seeds, large amount of phytate are complexed with cations and deposited as globular inclusions in membrane-bound storage bodies [PMID 15700415]. The compound has been proposed to have a number of signaling roles, including regulation of insulin exocytosis [PMID 9114007], regulation of nuclear mRNA export [PMID 10390371, 10683435], binding of the clathrin assembly proteins AP2 and AP3 [PMID 1849645, 1371119], inhibition of clathrin cage assembly [PMID 7814377, 7829485], and inhibition of serine and threonine protein phosphatases that are thought to regulate L-type Ca2+ channels [PMID 9334307]. About This Pathway In plant cells phytate serves as a storage form of myo-inositol, phosphate and mineral nutrients for utilization during seed germination and seedling growth. It is deposited within single-membrane storage organelles referred to as protein bodies and is usually present as mixed complexes with different cations, including K+, Mg2+, Ca2+, Fe2+, and Zn2+, known as phytin [PMID 11590064, 8744268]. Although phytin only makes up about 1% of the seed weight, it may contain up to 80% of the total seed phosphorus [PMID 15700415]. Phytate is also present in other plant tissues and organs such as pollen, roots, tuber and turions in smaller quantities [PMID 14568069]. One phytate biosynthetic pathway found in plants proceeds from D-myo-inositol (1,4,5)-trisphosphate (produced by phospholipase C) as described in 1D-myo-inositol hexakisphosphate biosynthesis I (from Ins(1,4,5)P3) by a series of successive phosphorylations carried out by only two enzymes. A second, indirect pathway, has been suggested to occur via D-myo-inositol (1,3,4)-trisphosphate. The pathway is indirect because D-myo-inositol (1,3,4)-trisphosphate itself is produced from D-myo-inositol (1,4,5)-trisphosphate (see D-myo-inositol (1,3,4)-trisphosphate biosynthesis). However, once formed, D-myo-inositol (1,3,4)-trisphosphate can be phosphorylated by inositol-tetrakisphosphate 1-kinase [multifunctional] (AT5G16760.1), an enzyme that does not recognize D-myo-inositol (1,4,5)-trisphosphate as substrate [PMID 14568069]. The products of AT5G16760.1 are then phosphorylated further by the same enzymes used in 1D-myo-inositol hexakisphosphate biosynthesis I (from Ins(1,4,5)P3).
